Glutathione S-transferase A1/A2

Organism: Homo sapiens

Subunits:
Glutathione S-transferase A2 (GSTA2, UniProt P09210), EC 2.5.1.18. Conjugation of reduced glutathione to a wide number of exogenous and endogenous hydrophobic electrophiles.
Glutathione S-transferase A1 (GSTA1, UniProt P08263), EC 2.5.1.18. Conjugation of reduced glutathione to a wide number of exogenous and endogenous hydrophobic electrophiles.